Working model for NMDAR-regulated Wnt5a protein synthesis
NMDA receptor activation stimulates transcription-independent rapid wnt5a protein synthesis via the MAPK signaling pathway. Yichen Li, et al. Mol Brain. 2012;5:1-1. PMC3287101, Figure 5

A working model for NMDAR-regulated Wnt5a protein synthesis. Stimulation of NMDAR activates MAPK signaling to elicit de novo translation from pre-existing Wnt5a mRNAs.

Text mining of the figure suggests these Homo sapiens genes: GRIN2C, GRIN2B, GRIN2D, MAP2K2, GRIN2A, WNT5A, GRIN3A, MAP2K1, GRIN1, GRIN3B
